# ANKRD17
Organism: Homo sapiens
Identifier: O75179
Protein name: Ankyrin repeat domain-containing protein 17

Regulation collected from pathway and interaction resources:
- CDK2 (Cyclin-dependent kinase 2) acts on ANKRD17 [HPRD, PhosphoSite, iPTMnet; PMID 19150984]
- Signalling regulators without a cited paper, each acts on ANKRD17: MTOR [HPRD, PhosphoSite, iPTMnet, phosphoELM]
- AR (Androgen receptor) regulates transcription of ANKRD17 [HTRIdb; PMID 20610535]
- FOXP3 (Forkhead box protein P3) regulates transcription of ANKRD17 [HTRIdb; PMID 20554955]
- hsa-miR-493-5p targets the mRNA of ANKRD17 [miRTarBase; PMID 37178193]
- Phosphorylation at Ser2042 by CDK2 [HPRD, PhosphoSite]
- Phosphorylation at Ser2044 by CDK2 [HPRD, PhosphoSite]
- Phosphorylation at Ser2045 by CDK2 [HPRD, PhosphoSite]; MTOR [HPRD, PhosphoSite]
- Phosphorylation at Ser2047 by MTOR [HPRD, PhosphoSite, phosphoELM]
- Phosphorylation at Ser2401 by CDK2 [HPRD, PhosphoSite]
- Binding partners, no direction known: APC [SPIKE; PMID 20936779]

Intercellular roles and location: intracellular